PSME1: pathway-derived functional interactions
Reactome functional interaction network. Organism: Homo sapiens.

- PSME1 is acted on by [expression control] RAD21.
- PSME1 is functionally linked, without direction, to [same complex, shared input] PSMA1, PSMA2, PSMA3, PSMA4, PSMA5, PSMA6, PSMA7, PSMB1, PSMB10, PSMB2, PSMB3, PSMB4, PSMB5, PSMB6, PSMB7, PSMB8, PSMB9, PSME2.